Target: KCNJ11
Organism: Homo sapiens
Identifier: Q14654
Protein name: ATP-sensitive inward rectifier potassium channel 11

Regulation collected from pathway and interaction resources:
CAMK2D (Calcium/calmodulin-dependent protein kinase type II subunit delta) inhibits KCNJ11 [PhosphoSite, SIGNOR, iPTMnet; PMID 24101510, 23223335]
CAMK2A (Calcium/calmodulin-dependent protein kinase type II subunit alpha) acts on KCNJ11 [PhosphoSite, iPTMnet; PMID 23223335]
PRKACA (cAMP-dependent protein kinase catalytic subunit alpha) acts on KCNJ11 [PhosphoSite; PMID 11749379]
PRKCA (Protein kinase C alpha type) acts on KCNJ11 [phosphoELM; PMID 10908656]
Signalling regulators without a cited paper, each inhibits KCNJ11: CAV3 [Wang]
Signalling regulators without a cited paper, each activates KCNJ11: FOXA2 [Wang]
Signalling regulators without a cited paper, each acts on KCNJ11: MAPK1 [iPTMnet]
E2F1 (Transcription factor E2F1) induces transcription of KCNJ11 [ExTRI, GEREDB, NTNU.Curated; PMID 19597485, 20181095]
FOXA2 (Hepatocyte nuclear factor 3-beta) induces transcription of KCNJ11 [Pavlidis2021; PMID 15314688]
HNF4A (Hepatocyte nuclear factor 4-alpha) induces transcription of KCNJ11 [TRRUST, DoRothEA confidence D; PMID 17894829]
Small molecules without a cited paper, each acts on KCNJ11: 2733335 [CancerDrugsDB]
Phosphorylation at Thr180 by PRKCA [KEA; PMID 10908656]; CAMK2A [PhosphoSite]
Phosphorylation at Thr224 by CAMK2D [PhosphoSite, SIGNOR; PMID 23223335]; PRKACA [KEA; PMID 11749379]; CAMK2A [PhosphoSite]
Phosphorylation at Ser372 by PRKACA [KEA; PMID 11749379]
Binding partners, no direction known: ABCC8 [HINT, HPRD, MPPI; PMID 10093054, 19805355, 29286281, 34815345, 7502040]; ABCC9 [HPRD, MPPI; PMID 10093054]

Intercellular roles and location: intracellular, ion channel, peripheral, receptor, transmembrane, transporter